Reaction: H+ + NADPH + 1-Pentanal <-> NADP+ + 1-Pentanol (SABIO-RK)

Arabidopsis thaliana: With NAD(+) or NADP(+) as acceptor (EC 1.1.1), SAG13 (Q9ZW18). Source: Substrate flexibility and reaction specificity of tropinone reductase-like short-chain dehydrogenases (PMID 24583623).
  - H+ + NADPH + 1-Pentanal => 1-Pentanol + NADP+; recombinant; pH 5, 30 °C; kcat/Km(1-Pentanal) 30 M^-1 s^-1, kcat 0.02 ± 0.001 s^-1, concentration(NADPH) 0.0002 M, Km(1-Pentanal) 0.000612 ± 5.88e-05 M, concentration(1-Pentanal) 1e-05 to 0.005 M
Candida intermedia: aldehyde reductase (EC 1.1.1.21). Source: Multiple forms of xylose reductase in Candida intermedia: comparison of their functional properties using quantitative structure-activity relationships, steady-state kinetic analysis, and pH studies (PMID 14690376).
  - 1-Pentanal + NADPH => NADP+ + 1-Pentanol; rate law Michaelis-Menten; pH 7, 25 °C; Km(1-Pentanal) 0.0039 M, kcat 20.7 s^-1, kcat/Km(1-Pentanal) 5310 M^-1 s^-1, concentration(NADPH) 0.00022 M
Cochlearia officinalis: With NAD(+) or NADP(+) as acceptor (EC 1.1.1), TR (A7DY56). Source: Substrate flexibility and reaction specificity of tropinone reductase-like short-chain dehydrogenases (PMID 24583623).
  - 1-Pentanal + H+ + NADPH => 1-Pentanol + NADP+; rate law Uncompetitive substrate inhibition; recombinant; pH 5, 30 °C; Km(1-Pentanal) 7.41e-05 M, concentration(1-Pentanal) 1e-05 to 0.005 M, kcat 0.16 s^-1, kcat/Km(1-Pentanal) 2160 M^-1 s^-1, concentration(NADPH) 0.0002 M
Escherichia coli: alcohol dehydrogenase (NADP+) (EC 1.1.1.2), yqhD (Q46856). Source: Crystal structure of E.coli alcohol dehydrogenase YqhD: evidence of a covalently modified NADP coenzyme (PMID 15327949).
  - NADP+ + 1-Pentanol => H+ + NADPH + 1-Pentanal; recombinant; pH 7.7, 22 °C; concentration(1-Pentanol) 0 to 0.1 M, concentration(NADP+) 0.0005 M, kcat/Km(1-Pentanol) 0.3333 M^-1 s^-1, kcat 0.003 ± 8.333e-05 s^-1, Km(1-Pentanol) 0.009 ± 0.0007 M, concentration(unknown compound) 6e-07 M
Saccharomyces cerevisiae: alcohol dehydrogenase (NADP+) (EC 1.1.1.2). Source: Purification and characterization of a novel NADP-dependent branched-chain alcohol dehydrogenase from Saccharomyces cerevisiae (PMID 9327572).
  - H+ + NADPH + 1-Pentanal => 1-Pentanol + NADP+; rate law Substrate inhibition; pH 6.7, 30 °C; Ki(1-Pentanal) 0.0039 M, concentration(NADPH) 0.00015 M, kcat/Km(1-Pentanal) 3.6e+05 M^-1 s^-1, kcat 56.6 s^-1, Km(1-Pentanal) 0.00016 M